Curated chemical-gene interactions, Comparative Toxicogenomics Database
Organism: Mus musculus

The compound results in decreased activity of protein:
- Cftr (PMID 15246976)

Interactions in context:
- the compound inhibits the reaction [Enterotoxins results in increased activity of CFTR protein] (PMID 14762788)
- the compound inhibits the reaction [Nimodipine results in increased activity of CFTR protein] (PMID 33872679)

Effects on cell and tissue processes:
- the compound inhibits the reaction [[Nimodipine results in increased activity of CFTR protein] which results in increased chloride transmembrane transport], in Colon, Intestinal Mucosa (PMID 33872679)
- the compound inhibits the reaction [Colforsin promotes the reaction [Resveratrol results in increased chloride transport]], in Nose, Epithelial Cells (PMID 25946147)
- the compound inhibits the reaction [Colforsin results in increased chloride transport], in Nose, Epithelial Cells (PMID 25946147)
- Oxygen deficiency affects the reaction [the compound inhibits the reaction [Colforsin results in increased chloride transport]], in Nose, Epithelial Cells (PMID 25946147)

Compound: 3-((3-trifluoromethyl)phenyl)-5-((3-carboxyphenyl)methylene)-2-thioxo-4-thiazolidinone (MeSH C482900)
